Relations of Homo sapiens MIR6884 in Comparative Toxicogenomics Database, through Pathway Commons

MIR6884 is affected by decabromodiphenyl ether [PMID 34166751].